MNXR105285: Zymosterol exchange

Reaction: zymosterol (MNXM738369) [side 1] = zymosterol (MNXM738369) [side 2]
Mass and charge balanced. Transport between compartments.
Compounds:
- zymosterol (MNXM738369; chebi:18252), C27H44O, charge 0, SMILES CC(C)=CCC[C@@H](C)[C@H]1CC[C@H]2C3=C(CC[C@]12C)[C@@]1(C)CC[C@H](O)C[C@@H]1CC3

The same reaction in each source database:
- BiGG EX_zymst_e (Zymosterol exchange): Zymosterol C27H44O [model boundary] = Zymosterol C27H44O [extracellular]
- BiGG ZYMSTt (Zymosterol reversible transport): Zymosterol C27H44O [cytosol] = Zymosterol C27H44O [extracellular]
- ModelSEED rxn09649 (ATP-dependent permease AUS1; AUS1_2; zymosterol reversible transport): Zymosterol [outside] = Zymosterol [inside]
- ModelSEED rxn32038 (ATP-dependent permease AUS1; TR_met1188_c_r; zymosterol reversible transport): Zymosterol [inside] = Zymosterol [outside]
- ModelSEED rxn32041 (ATP-dependent permease AUS1; TR_met1188_c_v; zymosterol reversible transport): Zymosterol [inside] = Zymosterol [outside]
